NLR-dependent regulation of MHC class I antigen presentation
Innate immune receptors for cross-presentation: The expanding role of NLRs. Daniele Corridoni, et al. Mol Immunol. 2019 Sep;113:6-10. PMC6859786, Fig. 1

NLR-dependent regulation of MHC class I antigen presentation. (A) NLRC5 induces chromatin remodeling and recruitment of transcription factors, leading to the transactivation of MHC class I, and other related genes in the MHC class I antigen-presentation pathway, including LMP2, LMP7, TAP1, and β2-microglobulin. (B) Activation of the NLRP3 inflammasome and its effector caspase-1 acts on the NADPH oxidase NOX2 to induce phagosome acidification in response to microbial infection. This process negatively impacts cross-presentation. (C) NOD1 and NOD2 activation by peptidoglycan (PGN) significantly augments DC-mediated cross-presentation via upregulation of intracellular components, such as TAP, SEC61, and calnexin, for MHC class I dependent antigen presentation and co-stimulatory molecules expression. In addition, early activation of NOD2 signaling alone or in combination with TLR2 may be required for stabilisation of the immunoproteasome and promote cross-presentation during an early phase of pathogen handling. (D) PGN pre-treatment, prior to antigen encounter, leads to progressive inhibition of cross-presentation over time, with almost complete inhibition after 18 h.

Text mining of the figure suggests these Homo sapiens genes: NLRP3, IL1B, NOD1, NOD2, TAP1, NLRC5, B2M, TLR2
